MNXR102457: Aminophospholipid translocase (pe1819Z1835Z9Z12Z), extracellular

Reaction: Phosphatidylethanolamine (18:1(9Z)/18:3(5Z,9Z,12Z)) [side 1] + H(+) [side 2] + ADP [side 2] + phosphate [side 2] = Phosphatidylethanolamine (18:1(9Z)/18:3(5Z,9Z,12Z)) [side 2] + ATP [side 2] + H2O [side 2]
Mass and charge balanced. Transport between compartments.

The same reaction in each source database:
- BiGG PE1819Z1835Z9Z12Zt (Aminophospholipid translocase (pe1819Z1835Z9Z12Z), extracellular): ADP C10H12N5O10P2 [cytosol] + H+ [cytosol] + Phosphate [cytosol] + Phosphatidylethanolamine (18:1(9Z)/18:3(5Z,9Z,12Z)) [extracellular] = ATP C10H12N5O13P3 [cytosol] + H2O H2O [cytosol] + Phosphatidylethanolamine (18:1(9Z)/18:3(5Z,9Z,12Z)) [cytosol]
- ModelSEED rxn34439 (Aminophospholipid translocase (pe1819Z1835Z9Z12Z), extracellular; Aminophospholipid translocase (pe1819Z1835Z9Z12Z); R_PE1819Z1835Z9Z12Zt): H2O [inside] + ATP [inside] + phosphatidylethanolamine (18:1(9Z)/18:3(5Z,9Z,12Z)) [inside] = ADP [inside] + Phosphate [inside] + H+ [inside] + phosphatidylethanolamine (18:1(9Z)/18:3(5Z,9Z,12Z)) [outside]
